Chlorfenvinphos
Drosophila melanogaster, Comparative Toxicogenomics Database, MeSH D002709

Interactions in context:
- Chlorfenvinphos inhibits the reaction [EST-6 protein results in increased metabolism of Formic Acid Esters] (PMID 30586)
